Pathway: alpha-ribazole biosynthesis
Organism: Solidesulfovibrio magneticus (strain ATCC 700980 / DSM 13731 / RS-1) (Desulfovibrio magneticus)

Class: Nucleoside biosynthesis

Sub-pathway: alpha-ribazole from 5,6-dimethylbenzimidazole
Step 1 of 2: Nicotinate-nucleotide--dimethylbenzimidazole phosphoribosyltransferase, gene cobT (DMR_38030), UniProt C4XMZ1, EC 2.4.2.21
  5,6-dimethylbenzimidazole + nicotinate beta-D-ribonucleotide = alpha-ribazole 5'-phosphate + nicotinate + H(+) [RHEA:11196]
  Evidence for the pathway: by sequence model
